2-deoxy-α-D-ribose 1-phosphate degradation

Organisms with evidence: Homo sapiens, Escherichia coli str. K-12 substr. MG1655, Yersinia sp. EA015, Pseudomonas putida F1, Clostridium acetobutylicum ATCC 824, Salmonella enterica subsp. enterica serovar Typhimurium str. LT2, Chlamydomonas reinhardtii, Pseudomonas sp. CF600, Bilophila wadsworthia
Source: MetaCyc

Reaction steps:
1. 2-deoxy-α-D-ribose 1-phosphate <=> 2-deoxy-D-ribose 5-phosphate (EC 5.4.2.7; D-PPENTOMUT-RXN)
   enzyme: phosphodeoxyribomutase [Homo sapiens], encoded by PGM2 (MSTP006)
   enzyme: deoxyribose 1,5-phosphomutase [Escherichia coli], encoded by deoB (b4383); cofactors: Mn2+; activated by α-D-ribose 1,5-bisphosphate, β-glucose 1,6-bisphosphate; inhibited by phosphate, Fe3+, sulfate, Ca2+, Cd2+, Zn2+, Cu2+, Fe2+; located in cytosol
2. 2-deoxy-D-ribose 5-phosphate <=> D-glyceraldehyde 3-phosphate + acetaldehyde (EC 4.1.2.4; DEOXYRIBOSE-P-ALD-RXN)
   enzyme: deoxyribose-phosphate aldolase [Yersinia sp. EA015], encoded by deoC (C0LSK9)
   enzyme: deoxyribose-phosphate aldolase [Escherichia coli], encoded by deoC (b4381); inhibited by 1-octanol, 1-propanal, chloral hydrate; located in cytosol
3. acetaldehyde + coenzyme A + NAD+ <=> acetyl-CoA + NADH + H+ (EC 1.2.1.10; ACETALD-DEHYDROG-RXN)
   enzyme: acylating aldehyde dehydrogenase [Pseudomonas putida], encoded by todI (Q51949)
   enzyme: acetaldehyde dehydrogenase [Clostridium acetobutylicum], encoded by adhE (CA_P0162)
   enzyme: acetaldehyde dehydrogenase [Escherichia coli], encoded by adhE (b1241); cofactors: Fe2+; activated by a thiol, 3-pyridinecarboxaldehyde adenine dinucleotide, NAD+; inhibited by AMP (competitive), guaiacol, ADP-D-ribose, benzaldehyde (competitive), AMP; located in cytosol
   enzyme: acetaldehyde dehydrogenase (acetylating) [Salmonella enterica], encoded by eutE (STM2463)
   enzyme: acetaldehyde dehydrogenase (acetylating) [Escherichia coli], encoded by mhpF (b0351); inhibited by acetaldehyde (competitive); located in cytosol
   enzyme: acetaldehyde dehydrogenase [Chlamydomonas reinhardtii], encoded by ADH1 (A8JI07); located in chloroplast
   enzyme: acetaldehyde dehydrogenase [Escherichia coli], encoded by eutE (b2455); located in cytosol
   enzyme: acetaldehyde dehydrogenase, gene not recorded
   enzyme: aldehyde dehydrogenase, gene not recorded
   enzyme: acetaldehyde dehydrogenase (acylating) [Pseudomonas sp. CF600], encoded by dmpF (Q52060)
   enzyme: acetaldehyde dehydrogenase (acetylating) [Bilophila wadsworthia], encoded by adhE (HMPREF0179_00640)
   enzyme: acetaldehyde dehydrogenase [Pseudomonas putida], encoded by cmtH

Genes (10): PGM2, deoB, deoC, todI, adhE, eutE, mhpF, ADH1, dmpF, cmtH

Identifier: PWY-7180
Synonyms: 2-deoxy-α-D-ribose 1-phosphate degradation
Pathway class: Sugar Degradation
Part of: superpathway of purine deoxyribonucleosides degradation; superpathway of pyrimidine deoxyribonucleosides degradation
Linked pathways: D-glyceraldehyde 3-phosphate -> glycolysis I (from glucose 6-phosphate); acetyl-CoA -> TCA cycle I (prokaryotic); 2-deoxy-α-D-ribose 1-phosphate -> pyrimidine deoxyribonucleosides degradation -> purine deoxyribonucleosides degradation I
Expected taxonomic range: Bacteria
